SynGO synapse annotation of Rps16
Organism: Mus musculus
Type: Gene Ontology causal activity model
Rationale: 14/5/2018 Pim rule: NAS_CPLX_1 rationale: Polyribosomes are present in dendritic spines (PMID:12165474, electron microscopy). RS16 is a generally accepted constituent of the ribosome. No functions of RS16 are known independent from the ribosomal complex. Inference to term 'ribosome (GO:0005840)' part_of 'postsynapse (GO:0098794)' is trivial. C_ref CC: PMID:12165474 (dendritic spine head) P_inf CC: SynGO ID #3209 P_inf CC additional: - Collins et al.(2006), PMID:16635246, consensus, prep:psd - Distler et al.(2014), PMID:25211037, Table S1, prep:synapse Complex membership: RS16 protein is a fixed member of the 40S ribosomal subunit complex. - Shown in crystal structure (PMID:28138070, see Fig.1, name: us9) - GO annotations to 'structural constituent of ribosome' (ISO and IEA). Experimental description: "In-depth protein profiling of the postsynaptic density from mouse hippocampus using data-independent acquisition proteomics."
Gene products: Rps16

Annotated activities:
1. activity of Rps16 [author statement without traceable support: PMID 25211037]
   occurs in: ribosome (part of postsynapse) [PMID 25211037]